Drug: Psoralene (DCF)
KEGG drug D08450
Also called: Psoralen; Manaderm (TN)

## Properties
Formula: C11H6O3
Exact mass: 186.0317
Mol weight: 186.16

## Efficacy
Pigmentation agent

## Comment
melanization
allelochemical
Same as: C09305

## Cross-references
CAS: 66-97-7
PubChem: 96025136
ChEBI: 27616
LigandBox: D08450
NIKKAJI: J2.363I
